A biochemical reaction

Equation:
Cholesterol-5alpha,6alpha-epoxide + H2O <=> 3beta,5alpha,6beta-Cholestanetriol

Compounds:
- H2O (C00001, H2O)
- 3beta,5alpha,6beta-Cholestanetriol (C05425, C27H48O3)
- Cholesterol-5alpha,6alpha-epoxide (C15992, C27H46O2)

Substrate-product pairs:
- 3beta,5alpha,6beta-Cholestanetriol / Cholesterol-5alpha,6alpha-epoxide (RC01473)

Name of this reaction: 5,6alpha-epoxy-5alpha-cholestan-3beta-ol hydrolase
KEGG reaction R07597

Enzymes:
- cholesterol-5,6-oxide hydrolase (EC 3.3.2.11)

Cross-references:
- RHEA: 11967
